A KEGG ortholog group

[Diseases]
X-linked intellectual developmental disorder (H00480)

[Functional classification]
KEGG Orthology (KO) > Brite Hierarchies > Protein families: genetic information processing > Transcription machinery
Transcription machinery > Eukaryotic type > RNA polymerase II system > Other transcription-related factors > Others

This ortholog is AF4/FMR2 family member 2.
KEGG ortholog K15194
Symbol: AFF2

[Genes in model organisms]
Homo sapiens (human): AFF2
Mus musculus (house mouse): Aff2
Drosophila melanogaster (fruit fly): lilli
Rattus norvegicus (rat): Aff2
Danio rerio (zebrafish): aff2

[Cross-references]
GO: 0043484

[References]
Melko M et al. Functional characterization of the AFF (AF4/FMR2) family of RNA-binding proteins: insights into the molecular pathology of FRAXE intellectual disability. Hum Mol Genet 20:1873-85 (2011) doi:10.1093/hmg/ddr069
Wittwer F et al. Lilliputian: an AF4/FMR2-related protein that controls cell identity and cell growth. Development 128:791-800 (2001)
Bensaid M et al. FRAXE-associated mental retardation protein (FMR2) is an RNA-binding protein with high affinity for G-quartet RNA forming structure. Nucleic Acids Res 37:1269-79 (2009) doi:10.1093/nar/gkn1058
